PTGDR2 (Homo sapiens): relations recorded in Comparative Toxicogenomics Database
Gene-to-gene relations here were derived automatically, often by joining two papers through a shared chemical. They need not mean that one gene acts on the other.

PTGDR2 changes the state of ALG2 [PMID 16256979, 18997320]; ALOX5 [PMID 7577949, 16256979]; ALPP [PMID 16256979, 16815919]; ANXA5 [PMID 11578147, 16076491, 16256979]; AOC1 [PMID 12072962, 16256979]; BID [PMID 16256979, 19284563]; CALM1 [PMID 15381065, 15628869, 16256979]; CAPN1 [PMID 16256979, 31398423]; CASR [PMID 16256979]; CDK5R1 [PMID 16256979, 18242949]; CP [PMID 16256979, 17242517]; F8 [PMID 11513607, 16256979]; GABBR1 [PMID 15627515, 16256979]; GABBR2 [PMID 15627515, 16256979]; GAST [PMID 9277405, 16256979]; IL1B [PMID 16256979, 21320518]; IL2 [PMID 16256979, 21320518]; ITGB1BP2 [PMID 16256979, 23184943]; ITIH1 [PMID 16256979, 16768462]; ITIH2 [PMID 16256979, 16768462]; MARCO [PMID 16256979, 18836211]; MGP [PMID 16256979, 18369157]; MMP2 [PMID 16256979, 22314268]; MMP9 [PMID 16256979, 22314268]; OCLN [PMID 11054866, 16256979].
PTGDR2 changes the state of PCDH19 [PMID 16256979, 18469813]; PRL [PMID 6197504, 16256979]; PRLR [PMID 6197504, 16256979]; PTK2 [PMID 10640419, 11054866, 16256979, 29803841]; RYR1 [PMID 15381065, 15628869, 16256979]; S100A13 [PMID 16256979, 16766622]; S100A2 [PMID 16256979, 17239974]; S100A8 [PMID 16256979, 17050004]; S100A9 [PMID 16256979, 17050004]; SOD1 [PMID 16256979]; SUGT1 [PMID 16256979, 23184943]; TJP1 [PMID 11054866, 16256979]; TNFAIP6 [PMID 16256979, 16768462]; TNNC1 [PMID 16256979, 18212018]; UMOD [PMID 16256979, 35263610]; WNT5A [PMID 16256979, 24658506].
PTGDR2 controls production of Ca ++ [PMID 16256979].
PTGDR2 has its state changed by IL1B [PMID 12743569, 16256979, 19751497, 21355602, 30102254]; SLC22A6 [PMID 12388633, 15528449, 16256979]; SLC22A9 [PMID 12388633, 15528449, 16256979]; TNF [PMID 1993070, 12743569, 16256979, 21355602, 30102254].
PTGDR2 is affected by 13,14-dihydro-15-ketoprostaglandin D2; 15-deoxy-delta(12,14)-prostaglandin J2; 2,3,7,8-tetrachlorodibenzodioxine [PMID 11489354, 20106945, 21632981]; 8-Br-cAMP [PMID 22079614]; Arsenic [PMID 24675094]; Arsenic Trioxide [PMID 15761015]; CGP 52608 [PMID 28238834]; Ramatroban [PMID 16256979]; benzo[a]pyrene [PMID 27901495]; cisplatin [PMID 27392435]; endocannabinoid [PMID 30102254]; indometacin [PMID 11801628, 21916510]; leflunomide [PMID 28988120]; naphthoquinone [PMID 23811387]; ozone [PMID 35430440]; prostaglandin D2 [PMID 11801628, 16256979, 21916510]; quercitrin [PMID 25193878]; silicon dioxide [PMID 25895662]; tris(2-butoxyethyl) phosphate [PMID 29024780]; urethane [PMID 28818685].
PTGDR2 is in a complex with RORA.